MNXR202858: reaction in the MetaNetX namespace

Reaction: (3S)-hydroxydocosanoyl-CoA (MNXM172269) = (2E)-docosenoyl-CoA (MNXM741760) + H2O (WATER)
Mass and charge balanced.
Compounds:
- (3S)-hydroxydocosanoyl-CoA (MNXM172269; chebi:87564), C43H74N7O18P3S, charge -4, SMILES CCCCCCCCCCCCCCCCCCC[C@H](O)CC(=O)SCCNC(=O)CCNC(=O)[C@H](O)C(C)(C)COP(=O)([O-])OP(=O)([O-])OC[C@H]1O[C@@H](N2C=NC3=C2N=CN=C3N)[C@H](O)[C@@H]1OP(=O)([O-])[O-]
- (2E)-docosenoyl-CoA (MNXM741760; chebi:74692), C43H72N7O17P3S, charge -4, SMILES CCCCCCCCCCCCCCCCCCC/C=C/C(=O)SCCNC(=O)CCNC(=O)[C@H](O)C(C)(C)COP(=O)([O-])OP(=O)([O-])OC[C@H]1O[C@@H](N2C=NC3=C2N=CN=C3N)[C@H](O)[C@@H]1OP(=O)([O-])[O-]
- H2O (WATER; mnx:WATER), H2O, charge 0, SMILES [H]O[H]

The same reaction in each source database:
- Rhea 78575: (3S)-hydroxydocosanoyl-CoA = (2E)-docosenoyl-CoA + H2O
